EC 4.2.1.96: 4a-hydroxytetrahydrobiopterin dehydratase

Reaction catalysed:
- (4aS,6R)-4a-hydroxy-L-erythro-5,6,7,8-tetrahydrobiopterin = (6R)-L-erythro-6,7-dihydrobiopterin + H2O
Other names: 4alpha-hydroxy-tetrahydropterin dehydratase; pterin-4alpha-carbinolamine dehydratase; tetrahydrobiopterin dehydratase
Comments:
- In concert with EC 1.5.1.34 the enzyme recycles 4a-hydroxytetrahydrobiopterin back to tetrahydrobiopterin, a cosubstrate for several enzymes, including aromatic amino acid hydroxylases.
- The enzyme is bifunctional, and also acts as a dimerization cofactor of hepatocyte nuclear factor-1alpha (HNF-1).
Class: Lyases (EC 4.-.-.-) > Carbon-oxygen lyases (EC 4.2.-.-) > Hydro-lyases (EC 4.2.1.-)
Rhea reactions: (4aS,6R)-4a-hydroxy-L-erythro-5,6,7,8-tetrahydrobiopterin = (6R)-L-erythro-6,7-dihydrobiopterin + H2O (RHEA:11920)

Swiss-Prot proteins (258 in 252 organisms):
- Acidiphilium cryptum (strain JF-5): Acry_0770 (A5FWK8)
- Acidobacterium capsulatum (strain ATCC 51196 / DSM 11244 / BCRC 80197 / JCM 7670 / NBRC 15755 / NCIMB 13165 / 161): ACP_1052 (C1F425)
- Aeromonas hydrophila subsp. hydrophila (strain ATCC 7966 / DSM 30187 / BCRC 13018 / CCUG 14551 / JCM 1027 / KCTC 2358 / NCIMB 9240 / NCTC 8049): AHA_1884 (A0KJG4)
- Aeromonas salmonicida (strain A449): ASA_2419 (A4SNJ1)
- Afipia carboxidovorans (strain ATCC 49405 / DSM 1227 / KCTC 32145 / OM5) (Oligotropha carboxidovorans): OCAR_4303 (B6JAT9)
- Agrobacterium fabrum (strain C58 / ATCC 33970) (Agrobacterium tumefaciens (strain C58)): Atu2676 (Q8UC22)
- Alkaliphilus metalliredigens (strain QYMF): Amet_4266 (A6TVX6)
- Alteromonas mediterranea (strain DSM 17117 / CIP 110805 / LMG 28347 / Deep ecotype): MADE_1008895 (B4RXT2)
- Aquifex aeolicus (strain VF5): aq_049 (O66462)
- Arabidopsis thaliana (Mouse-ear cress): ATP1 (Q9LU63), PDL2 (Q6QJ72)
- Aromatoleum aromaticum (strain DSM 19018 / LMG 30748 / EbN1) (Azoarcus sp. (strain EbN1)): AZOSEA00820 (Q5P905)
- Azoarcus olearius: azo2296 (A1K7V8)
- Azotobacter vinelandii (strain DJ / ATCC BAA-1303): Avin_34660 (C1DQH9)
- Bdellovibrio bacteriovorus (strain ATCC 15356 / DSM 50701 / NCIMB 9529 / HD100): Bd0889 (P61732)
- Bordetella avium (strain 197N): BAV0690 (Q2KXB6)
- Bordetella bronchiseptica (strain ATCC BAA-588 / NCTC 13252 / RB50) (Alcaligenes bronchisepticus): BB4106 (Q7WG14)
- Bordetella parapertussis (strain 12822 / ATCC BAA-587 / NCTC 13253): BPP3671 (Q7W4J0)
- Bordetella pertussis (strain Tohama I / ATCC BAA-589 / NCTC 13251): BP3325 (Q7VU17)
- Bos taurus (Bovine): PCBD1 (Q3ZBD3)
- Bradyrhizobium diazoefficiens (strain JCM 10833 / BCRC 13528 / IAM 13628 / NBRC 14792 / USDA 110): bll0532 (Q89WZ6)
- Bradyrhizobium sp. (strain BTAi1 / ATCC BAA-1182): BBta_0248 (A5E8P9)
- Bradyrhizobium sp. (strain ORS 278): BRADO0254 (A4YJY8)
- Brucella abortus (strain 2308): BAB1_0077 (Q2YNV0)
- Brucella abortus (strain S19): BAbS19_I00730 (B2S7X9)
- Brucella abortus biovar 1 (strain 9-941): BruAb1_0080 (Q57FT6)
- Brucella anthropi (strain ATCC 49188 / DSM 6882 / CCUG 24695 / JCM 21032 / LMG 3331 / NBRC 15819 / NCTC 12168 / Alc 37) (Ochrobactrum anthropi): Oant_0094 (A6WV21)
- Brucella canis (strain ATCC 23365 / NCTC 10854 / RM-666): BCAN_A0083 (A9M6T4)
- Brucella melitensis biotype 1 (strain ATCC 23456 / CCUG 17765 / NCTC 10094 / 16M): phhB (P65722)
- Brucella melitensis biotype 2 (strain ATCC 23457): BMEA_A0085 (C0RGE2)
- Brucella ovis (strain ATCC 25840 / 63/290 / NCTC 10512): BOV_0080 (A5VN26)
- Brucella suis (strain ATCC 23445 / NCTC 10510): BSUIS_A0085 (B0CIJ4)
- Brucella suis biovar 1 (strain 1330): phhB (P65723)
- Burkholderia ambifaria (strain ATCC BAA-244 / DSM 16087 / CCUG 44356 / LMG 19182 / AMMD) (Burkholderia cepacia (strain AMMD)): Bamb_0068 (Q0BJP4)
- Burkholderia ambifaria (strain MC40-6): BamMC406_0076 (B1YQ64)
- Burkholderia cenocepacia (strain ATCC BAA-245 / DSM 16553 / LMG 16656 / NCTC 13227 / J2315 / CF5610) (Burkholderia cepacia (strain J2315)): BceJ2315_00090 (B4E566)
- Burkholderia cenocepacia (strain HI2424): Bcen2424_0077 (A0K2V4)
- Burkholderia lata (strain ATCC 17760 / DSM 23089 / LMG 22485 / NCIMB 9086 / R18194 / 383): Bcep18194_A3258 (Q39L06)
- Burkholderia mallei (strain ATCC 23344): BMA2926 (Q62FU4)
- Burkholderia multivorans (strain ATCC 17616 / 249): Bmul_0077 (A9AJD5)
- Burkholderia orbicola (strain MC0-3): Bcenmc03_0095 (B1K1I7)
- Burkholderia pseudomallei (strain 1710b): BURPS1710b_0207 (Q3JXT0)
- Burkholderia pseudomallei (strain K96243): BPSL3425 (Q63PF1)
- Burkholderia vietnamiensis (strain G4 / LMG 22486) (Burkholderia cepacia (strain R1808)): Bcep1808_0087 (A4JA07)
- Caenorhabditis elegans: pcbd-1 (Q9TZH6)
- Caulobacter sp. (strain K31): Caul_4648 (B0T207)
- Caulobacter vibrioides (strain ATCC 19089 / CIP 103742 / CB 15) (Caulobacter crescentus): CC_0245 (Q9ABI2)
- Caulobacter vibrioides (strain NA1000 / CB15N) (Caulobacter crescentus): CCNA_00245 (B8GYB5)
- Cereibacter sphaeroides (strain ATCC 17023 / DSM 158 / JCM 6121 / CCUG 31486 / LMG 2827 / NBRC 12203 / NCIMB 8253 / ATH 2.4.1.) (Rhodobacter sphaeroides): RHOS4_25120 (Q3IZF4)
- Chelativorans sp. (strain BNC1): Meso_3347 (Q11D07)
- Chlorobaculum parvum (strain DSM 263 / NCIMB 8327) (Chlorobium vibrioforme subsp. thiosulfatophilum): Cpar_1693 (B3QQ83)
- Chlorobaculum tepidum (strain ATCC 49652 / DSM 12025 / NBRC 103806 / TLS) (Chlorobium tepidum): CT0342 (Q8KFI4)
- Chlorobium limicola (strain DSM 245 / NBRC 103803 / 6330): Clim_1125 (B3ECB9)
- Chlorobium luteolum (strain DSM 273 / BCRC 81028 / 2530) (Pelodictyon luteolum): Plut_0106 (Q3B6N5)
- Chloroflexus aggregans (strain MD-66 / DSM 9485): Cagg_0395 (B8G3F7)
- Chloroflexus aurantiacus (strain ATCC 29364 / DSM 637 / Y-400-fl): Chy400_3417 (B9LCC8)
- Chloroflexus aurantiacus (strain ATCC 29366 / DSM 635 / J-10-fl): Caur_3165 (A9WI69)
- Christiangramia forsetii (strain DSM 17595 / CGMCC 1.15422 / KT0803) (Gramella forsetii): GFO_1496 (A0M1H4)
- Chromobacterium violaceum (strain ATCC 12472 / DSM 30191 / JCM 1249 / CCUG 213 / NBRC 12614 / NCIMB 9131 / NCTC 9757 / MK): CV_2366 (Q7NVH7)
- Chromohalobacter israelensis (strain ATCC BAA-138 / DSM 3043 / CIP 106854 / NCIMB 13768 / 1H11) (Chromohalobacter salexigens): Csal_1321 (Q1QXY2)
- Colwellia psychrerythraea (strain 34H / ATCC BAA-681) (Vibrio psychroerythus): CPS_3765 (Q47XN8)
- Cupriavidus pinatubonensis (strain JMP 134 / LMG 1197) (Cupriavidus necator (strain JMP 134)): Reut_A0417 (Q475Y4), Reut_A3388 (Q46VT8)
- Cyanothece sp. (strain PCC 7425 / ATCC 29141): Cyan7425_2038 (B8HU56)
- Cytophaga hutchinsonii (strain ATCC 33406 / DSM 1761 / CIP 103989 / NBRC 15051 / NCIMB 9469 / D465): CHU_3388 (Q11PN9)
- Dechloromonas aromatica (strain RCB): Daro_0453 (Q47IX1)
- Dictyostelium discoideum (Social amoeba): pcbd (Q54RY8)
- Dinoroseobacter shibae (strain DSM 16493 / NCIMB 14021 / DFL 12): Dshi_0134 (A8LKP0)
- Drosophila melanogaster (Fruit fly): Pcd (O76454)
- Drosophila virilis (Fruit fly): Pcd (P58249)
- Gallus gallus (Chicken): PCBD2 (Q9DG45), PCBD1 (O73930)
- Gillisella ampelina (strain ATCC BAA-846 / DSM 112012 / S4) (Agrobacterium vitis): Avi_4174 (B9JUA0)
- Gloeobacter violaceus (strain ATCC 29082 / PCC 7421): gll0926 (Q7NM43), gsl1645 (Q7NK35)
- Hahella chejuensis (strain KCTC 2396): HCH_04986 (Q2SCE8)
- Haloarcula marismortui (strain ATCC 43049 / DSM 3752 / JCM 8966 / VKM B-1809) (Halobacterium marismortui): rrnAC1707 (Q5V1I9)
- Halobacterium salinarum (strain ATCC 29341 / DSM 671 / R1): OE_3495R (B0R6B9)
- Halobacterium salinarum (strain ATCC 700922 / JCM 11081 / NRC-1) (Halobacterium halobium): VNG_1773G (Q9HP73)
- Halorhodospira halophila (strain DSM 244 / SL1) (Ectothiorhodospira halophila (strain DSM 244 / SL1)): Hhal_1266 (A1WWH9)
- Halorubrum lacusprofundi (strain ATCC 49239 / DSM 5036 / JCM 8891 / ACAM 34): Hlac_1646 (B9LPE3)
- Herpetosiphon aurantiacus (strain ATCC 23779 / DSM 785 / 114-95): Haur_2248 (A9AXS2)
- Homo sapiens (Human): PCBD2 (Q9H0N5), PCBD1 (P61457)
- Hydrogenovibrio crunogenus (strain DSM 25203 / XCL-2) (Thiomicrospira crunogena): Tcr_0631 (Q31HZ6)
- Hypsibius exemplaris (Freshwater tardigrade): Pcd (P0C8L6)
- Idiomarina loihiensis (strain ATCC BAA-735 / DSM 15497 / L2-TR): IL0724 (Q5QU19)
- Jannaschia sp. (strain CCS1): Jann_0438 (Q28VA7)
- Koribacter versatilis (strain Ellin345): Acid345_2331 (Q1IP68)
- Legionella pneumophila (strain Corby): LPC_1482 (A5IDI1)
- Legionella pneumophila (strain Lens): lpl1975 (Q5WV42)
- Legionella pneumophila (strain Paris): lpp1980 (Q5X3Q4)
- Legionella pneumophila subsp. pneumophila (strain Philadelphia 1 / ATCC 33152 / DSM 7513): lpg1999 (Q5ZU09)
- Marinobacter nauticus (strain ATCC 700491 / DSM 11845 / VT8) (Marinobacter aquaeolei): Maqu_0976 (A1TZA3)
- Marinomonas sp. (strain MWYL1): Mmwyl1_0423 (A6VSD2)
- Mesorhizobium japonicum (strain LMG 29417 / CECT 9101 / MAFF 303099) (Mesorhizobium loti (strain MAFF 303099)): mlr4350 (Q98E92)
- Metallosphaera sedula (strain ATCC 51363 / DSM 5348 / JCM 9185 / NBRC 15509 / TH2): Msed_0700 (A4YEM3)
- Methylococcus capsulatus (strain ATCC 33009 / NCIMB 11132 / Bath): MCA0497 (Q60BH8)
- Microcystis aeruginosa (strain NIES-843 / IAM M-2473): MAE_39970 (B0JQV0)
- Mus musculus (Mouse): Pcbd2 (Q9CZL5), Pcbd1 (P61458)
- Mycobacterium avium (strain 104): MAV_1299 (A0QCA6)
- Mycobacterium bovis (strain ATCC BAA-935 / AF2122/97): BQ2027_MB1191C (P0A5S3)
- Mycobacterium bovis (strain BCG / Pasteur 1173P2): BCG_1221c (A1KHV0)
- Mycobacterium bovis (strain BCG / Tokyo 172 / ATCC 35737 / TMC 1019): JTY_1194 (C1AMF4)
- Mycobacterium leprae (strain Br4923): MLBr01503.1 (B8ZRQ6)
- Mycobacterium leprae (strain TN): ML1503.1 (Q9CBX1)
- Mycobacterium sp. (strain JLS): Mjls_4273 (A3Q4G7)
- Mycobacterium sp. (strain KMS): Mkms_4119 (A1UKF3)
- Mycobacterium sp. (strain MCS): Mmcs_4044 (Q1B4N5)
- Mycobacterium tuberculosis (strain ATCC 25177 / H37Ra): MRA_1170 (A5U1K8)
- Mycobacterium tuberculosis (strain ATCC 25618 / H37Rv): Rv1159A (P9WI93)
- Mycobacterium tuberculosis (strain CDC 1551 / Oshkosh): MT1196 (P9WI92)
- Mycobacteroides abscessus (strain ATCC 19977 / DSM 44196 / CCUG 20993 / CIP 104536 / JCM 13569 / NCTC 13031 / TMC 1543 / L948) (Mycobacterium abscessus): MAB_1307c (B1MLG8)
- Mycolicibacterium paratuberculosis (strain ATCC BAA-968 / K-10) (Mycobacterium paratuberculosis): MAP_2623 (P61733)
- Mycolicibacterium smegmatis (strain ATCC 700084 / mc(2)155) (Mycobacterium smegmatis): MSMEG_5150 (A0R2K7)
- Mycolicibacterium vanbaalenii (strain DSM 7251 / JCM 13017 / BCRC 16820 / KCTC 9966 / NRRL B-24157 / PYR-1) (Mycobacterium vanbaalenii): Mvan_4549 (A1TDS4)
- Natronomonas pharaonis (strain ATCC 35678 / DSM 2160 / CIP 103997 / JCM 8858 / NBRC 14720 / NCIMB 2260 / Gabara) (Halobacterium pharaonis): NP_1766A (Q3ISB3)
- Nitrobacter hamburgensis (strain DSM 10229 / NCIMB 13809 / X14): Nham_3629 (Q1QHE0)
- Nitrobacter winogradskyi (strain ATCC 25391 / DSM 10237 / CIP 104748 / NCIMB 11846 / Nb-255): Nwi_2809 (Q3SNS9)
- Nitrosococcus oceani (strain ATCC 19707 / BCRC 17464 / JCM 30415 / NCIMB 11848 / C-107): Noc_2226 (Q3J910)
- Nitrosomonas europaea (strain ATCC 19718 / CIP 103999 / KCTC 2705 / NBRC 14298): NE0077 (Q82Y13)
- Nitrosomonas eutropha (strain DSM 101675 / C91 / Nm57): Neut_2288 (Q0ADS7)
- Nitrosospira multiformis (strain ATCC 25196 / NCIMB 11849 / C 71): Nmul_A0712 (Q2YB52)
- Nocardia farcinica (strain IFM 10152): NFA_47610 (Q5YQC8)
- Nostoc punctiforme (strain ATCC 29133 / PCC 73102): Npun_F4554 (B2IVV2)
- Nostoc sp. (strain PCC 7120 / SAG 25.82 / UTEX 2576): asr4549 (Q8YNL6)
- Novosphingobium aromaticivorans (strain ATCC 700278 / DSM 12444 / CCUG 56034 / CIP 105152 / NBRC 16084 / F199): Saro_1118 (Q2G9B0)
- Opitutus terrae (strain DSM 11246 / JCM 15787 / PB90-1): Oter_1924 (B1ZY08)
- Paraburkholderia phytofirmans (strain DSM 17436 / LMG 22146 / PsJN) (Burkholderia phytofirmans): Bphyt_3922 (B2T7M8)
- Paraburkholderia xenovorans (strain LB400): Bxeno_A4379 (Q13SM2)
- Paracidovorax citrulli (strain AAC00-1) (Acidovorax citrulli): Aave_1891 (A1TND7)
- Paracoccus denitrificans (strain Pd 1222): Pden_1985 (A1B3I3)
- Parasynechococcus marenigrum (strain WH8102): SYNW1794 (Q7U5B3)
- Parvibaculum lavamentivorans (strain DS-1 / DSM 13023 / NCIMB 13966): Plav_1388 (A7HSX5)
- Pelodictyon phaeoclathratiforme (strain DSM 5477 / BU-1): Ppha_0103 (B4SAU0)
- Phenylobacterium zucineum (strain HLK1): PHZ_c0077 (B4RBN1)
- Photobacterium profundum (strain SS9): PBPRB1163 (Q6LI45)
- Picosynechococcus sp. (strain ATCC 27264 / PCC 7002 / PR-6) (Agmenellum quadruplicatum): SYNPCC7002_A2812 (B1XN71)
- Pongo abelii (Sumatran orangutan) (Pongo pygmaeus abelii): PCBD2 (Q5R7K1)
- Prochlorococcus marinus (strain AS9601): A9601_05471 (A2BPX4)
- Prochlorococcus marinus (strain MIT 9215): P9215_05731 (A8G3K7)
- Prochlorococcus marinus (strain MIT 9301): P9301_05181 (A3PBL6)
- Prochlorococcus marinus (strain MIT 9303): P9303_07131 (A2C7K4)
- Prochlorococcus marinus (strain MIT 9312): PMT9312_0492 (Q31C42)
- Prochlorococcus marinus (strain MIT 9313): PMT_1283 (Q7V689)
- Prochlorococcus marinus (strain MIT 9515): P9515_05551 (A2BVF3)
- Prochlorococcus marinus (strain NATL2A): PMN2A_1824 (Q46GT1)
- Prochlorococcus marinus (strain SARG / CCMP1375 / SS120): Pro_0490 (Q7VD93)
- Prochlorococcus marinus subsp. pastoris (strain CCMP1986 / NIES-2087 / MED4): PMM0491 (Q7V2I5)
- Pseudoalteromonas translucida (strain TAC 125): PSHAa2042 (Q3IIZ3)
- Pseudomonas aeruginosa (strain ATCC 15692 / DSM 22644 / CIP 104116 / JCM 14847 / LMG 12228 / 1C / PRS 101 / PAO1): phhB (P43335)
- Pseudomonas aeruginosa (strain LESB58): PLES_44451 (B7UY63)
- Pseudomonas aeruginosa (strain UCBPP-PA14): PA14_53000 (Q02I31)
- Pseudomonas entomophila (strain DSM 28517 / CCUG 61470 / CECT 7985 / L48): PSEEN3893 (Q1I6Y2)
- Pseudomonas fluorescens (strain ATCC BAA-477 / NRRL B-23932 / Pf-5): PFL_1610 (Q4KG97)
- Pseudomonas fluorescens (strain Pf0-1): Pfl01_1498 (Q3KG65)
- Pseudomonas fluorescens (strain SBW25): PFLU_4459 (C3K0W5)
- Pseudomonas paraeruginosa (strain DSM 24068 / PA7) (Pseudomonas aeruginosa (strain PA7)): PSPA7_4645 (A6VAA4)
- Pseudomonas putida (strain ATCC 47054 / DSM 6125 / CFBP 8728 / NCIMB 11950 / KT2440): phhB (Q88EH2)
- Pseudomonas putida (strain ATCC 700007 / DSM 6899 / JCM 31910 / BCRC 17059 / LMG 24140 / F1): Pput_1423 (A5W0C1)
- Pseudomonas putida (strain GB-1): PputGB1_3996 (B0KRW3)
- Pseudomonas putida (strain W619): PputW619_3780 (B1JCI6)
- Pseudomonas savastanoi pv. phaseolicola (strain 1448A / Race 6) (Pseudomonas syringae pv. phaseolicola (strain 1448A / Race 6)): PSPPH_3532 (Q48G05)
- Pseudomonas syringae pv. syringae (strain B728a): Psyr_3576 (Q4ZQG4)
- Pseudomonas syringae pv. tomato (strain ATCC BAA-871 / DC3000): phhB (Q885L1)
- Psychrobacter arcticus (strain DSM 17307 / VKM B-2377 / 273-4): Psyc_0131 (Q4FVF3)
- Psychromonas ingrahamii (strain DSM 17664 / CCUG 51855 / 37): Ping_0706 (A1SSU3)
- Ralstonia nicotianae (strain ATCC BAA-1114 / GMI1000) (Ralstonia solanacearum): phhB (Q8XU38)
- Ralstonia pickettii (strain 12J): Rpic_3550 (B2UGY6)
- Rattus norvegicus (Rat): Pcbd1 (P61459)
- Rhizobium etli (strain ATCC 51251 / DSM 11541 / JCM 21823 / NBRC 15573 / CFN 42): RHE_CH03934 (Q2K3A7)
- Rhizobium johnstonii (strain DSM 114642 / LMG 32736 / 3841) (Rhizobium leguminosarum bv. viciae): RL4526 (Q1MAM8)
- Rhizobium leguminosarum bv. trifolii (strain WSM2304): Rleg2_3728 (B5ZTF5)
- Rhizobium meliloti (strain 1021) (Ensifer meliloti) (Sinorhizobium meliloti): pcbD (Q92L66)
- Rhizobium rhizogenes (strain K84 / ATCC BAA-868) (Agrobacterium radiobacter): Arad_4381 (B9JCJ2)
- Rhizorhabdus wittichii (strain DSM 6014 / CCUG 31198 / JCM 15750 / NBRC 105917 / EY 4224 / RW1) (Sphingomonas wittichii): Swit_1419 (A5V667)
- Rhodopseudomonas palustris (strain ATCC BAA-98 / CGA009): RPA0404 (P61734)
- Rhodopseudomonas palustris (strain BisA53): RPE_2708 (Q07N39)
- Rhodopseudomonas palustris (strain BisB18): RPC_2524 (Q214W1)
- Rhodopseudomonas palustris (strain BisB5): RPD_0703 (Q13D98)
- Rhodopseudomonas palustris (strain HaA2): RPB_0099 (Q2J3Z9)
- Rhodopseudomonas palustris (strain TIE-1): Rpal_0408 (B3Q9E4)
- Rhodospirillum rubrum (strain ATCC 11170 / ATH 1.1.1 / DSM 467 / LMG 4362 / NCIMB 8255 / S1): Rru_A3581 (Q2RNC0)
- Rickettsia bellii (strain OSU 85-389): A1I_07835 (A8GYB5)
- Rickettsia bellii (strain RML369-C): RBE_1407 (Q1RGM6)
- Rickettsia canadensis (strain McKiel): A1E_01360 (A8EXY4)
- Rickettsia felis (strain ATCC VR-1525 / URRWXCal2) (Rickettsia azadi): RF_0997 (Q4UKS5)
- Roseiflexus castenholzii (strain DSM 13941 / HLO8): Rcas_4347 (A7NS25)
- Roseiflexus sp. (strain RS-1): RoseRS_0192 (A5UPS5)
- Roseobacter denitrificans (strain ATCC 33942 / OCh 114) (Erythrobacter sp. (strain OCh 114)) (Roseobacter denitrificans): RD1_0944 (Q16BN1)
- Rubrobacter xylanophilus (strain DSM 9941 / JCM 11954 / NBRC 16129 / PRD-1): Rxyl_2043 (Q1AUE0)
- Ruegeria pomeroyi (strain ATCC 700808 / DSM 15171 / DSS-3) (Silicibacter pomeroyi): SPO3733 (Q5LM31)
- Ruegeria sp. (strain TM1040) (Silicibacter sp.): TM1040_2474 (Q1GDR0)
- Saccharolobus islandicus (strain M.14.25 / Kamchatka #1) (Sulfolobus islandicus): M1425_0005 (C3MTL3)
- Saccharolobus islandicus (strain M.16.27) (Sulfolobus islandicus): M1627_0005 (C3MZU9)
- Saccharolobus islandicus (strain M.16.4 / Kamchatka #3) (Sulfolobus islandicus): M164_0005 (C4KJC1)
- Saccharolobus solfataricus (strain ATCC 35092 / DSM 1617 / JCM 11322 / P2) (Sulfolobus solfataricus): SSO2187 (Q97WM6)
- Saccharomyces cerevisiae (strain ATCC 204508 / S288c) (Baker's yeast): YHL018W (P38744)
- Saccharophagus degradans (strain 2-40 / ATCC 43961 / DSM 17024): Sde_0891 (Q21MC6)
- Schizosaccharomyces pombe (strain 972 / ATCC 24843) (Fission yeast): omt2 (O42658)
- Shewanella amazonensis (strain ATCC BAA-1098 / SB2B): Sama_2221 (A1S7S0)
- Shewanella baltica (strain OS155 / ATCC BAA-1091): Sbal_1485 (A3D2P0)
- Shewanella baltica (strain OS185): Shew185_1480 (A6WLE1)
- Shewanella baltica (strain OS195): Sbal195_1516 (A9KVE9)
- Shewanella baltica (strain OS223): Sbal223_2867 (B8E7N1)
- Shewanella denitrificans (strain OS217 / ATCC BAA-1090 / DSM 15013): Sden_2594 (Q12L03)
- Shewanella frigidimarina (strain NCIMB 400): Sfri_1329 (Q084Y3)
- Shewanella halifaxensis (strain HAW-EB4): Shal_1532 (B0TNB2)
- Shewanella loihica (strain ATCC BAA-1088 / PV-4): Shew_1436 (A3QCV5)
- Shewanella oneidensis (strain ATCC 700550 / JCM 31522 / CIP 106686 / LMG 19005 / NCIMB 14063 / MR-1): SO_1667 (Q8EGD7)
- Shewanella pealeana (strain ATCC 700345 / ANG-SQ1): Spea_1449 (A8H2I7)
- Shewanella piezotolerans (strain WP3 / JCM 13877): swp_1651 (B8CLA1)
- Shewanella putrefaciens (strain CN-32 / ATCC BAA-453): Sputcn32_1387 (A4Y581)
- Shewanella sp. (strain ANA-3): Shewana3_2780 (A0KYY8)
- Shewanella sp. (strain MR-4): Shewmr4_2606 (Q0HGZ0)
- Shewanella sp. (strain MR-7): Shewmr7_2673 (Q0HT97)
- Shewanella sp. (strain W3-18-1): Sputw3181_2714 (A1RLI8)
- Shewanella woodyi (strain ATCC 51908 / MS32): Swoo_1716 (B1KMK3)
- Sinorhizobium fredii (strain NBRC 101917 / NGR234): NGR_c32490 (C3MAI8)
- Sinorhizobium medicae (strain WSM419) (Ensifer medicae): Smed_3071 (A6UE17)
- Solibacter usitatus (strain Ellin6076): Acid_5239 (Q01VX3)
- Stenotrophomonas maltophilia (strain K279a): Smlt3243 (B2FM88)
- Stenotrophomonas maltophilia (strain R551-3): Smal_2674 (B4SPV4)
- Streptomyces avermitilis (strain ATCC 31267 / DSM 46492 / JCM 5070 / NBRC 14893 / NCIMB 12804 / NRRL 8165 / MA-4680): dcoH (Q82M02)
- Streptomyces coelicolor (strain ATCC BAA-471 / A3(2) / M145): SCO6540 (O86722)
- Stutzerimonas stutzeri (strain A1501) (Pseudomonas stutzeri): PST_3563 (A4VQE0)
- Sulfolobus acidocaldarius (strain ATCC 33909 / DSM 639 / JCM 8929 / NBRC 15157 / NCIMB 11770): Saci_2299 (Q4J6J6)
- Sulfurisphaera tokodaii (strain DSM 16993 / JCM 10545 / NBRC 100140 / 7) (Sulfolobus tokodaii): STK_21625 (Q96YL0)
- Synechococcus sp. (strain CC9311): sync_2044 (Q0I8H5)
- Synechococcus sp. (strain WH7803): SynWH7803_1805 (A5GMR6)
- Synechocystis sp. (strain ATCC 27184 / PCC 6803 / Kazusa): ssl2296 (P73790)
- Syntrophotalea carbinolica (strain DSM 2380 / NBRC 103641 / GraBd1) (Pelobacter carbinolicus): Pcar_2286 (Q3A282)
- Thermomicrobium roseum (strain ATCC 27502 / DSM 5159 / P-2): trd_1889 (B9L1Y8)
- Thermosynechococcus vestitus (strain NIES-2133 / IAM M-273 / BP-1): tsl1825 (Q8DHW8)
- Thiobacillus denitrificans (strain ATCC 25259 / T1): Tbd_1841 (Q3SHT9)
- Trichodesmium erythraeum (strain IMS101): Tery_1232 (Q116J2)
- Trichormus variabilis (strain ATCC 29413 / PCC 7937) (Anabaena variabilis): Ava_2511 (Q3MA60)
- Vibrio campbellii (strain ATCC BAA-1116): VIBHAR_05422 (A7N3S9)
- Vibrio cholerae serotype O1 (strain ATCC 39315 / El Tor Inaba N16961): VC_A0827 (Q9KLB9)
- Vibrio cholerae serotype O1 (strain ATCC 39541 / Classical Ogawa 395 / O395): phhB (A5F0J0)
- Vibrio cholerae serotype O1 (strain M66-2): VCM66_A0786 (C3LW91)
- Vibrio parahaemolyticus serotype O3:K6 (strain RIMD 2210633): VPA0577 (Q87IM9)
- Vibrio vulnificus (strain CMCP6): VV2_0454 (Q8D6S1)
- Vibrio vulnificus (strain YJ016): VVA1004 (Q7MDN2)
- Xanthomonas campestris pv. campestris (strain 8004): XC_2102 (Q4UUW5)
- Xanthomonas campestris pv. campestris (strain ATCC 33913 / DSM 3586 / NCPPB 528 / LMG 568 / P 25): phhB (Q8P8Z8)
- Xanthomonas campestris pv. campestris (strain B100): xcc-b100_2380 (B0RTH5)
- Xanthomonas citri pv. citri (strain 306): phhB (Q8PKQ3)
- Xanthomonas euvesicatoria pv. vesicatoria (strain 85-10) (Xanthomonas campestris pv. vesicatoria): XCV2428 (Q3BSV4)
- Xanthomonas oryzae pv. oryzae (strain KACC10331 / KXO85): XOO3067 (Q5GYA0)
- Xanthomonas oryzae pv. oryzae (strain MAFF 311018): XOO2920 (Q2P1A2)
- Xanthomonas oryzae pv. oryzae (strain PXO99A): PXO_01523 (B2STN6)
- Xenopus laevis (African clawed frog): pcbd (Q91901)
- Xylella fastidiosa (strain 9a5c): XF_2604 (Q9PAB4)
- Xylella fastidiosa (strain M12): Xfasm12_2173 (B0U5V4)
- Xylella fastidiosa (strain M23): XfasM23_2085 (B2I9W6)
- Xylella fastidiosa (strain Temecula1 / ATCC 700964): PD_1980 (Q87A51)
